Curated chemical-gene interactions, Comparative Toxicogenomics Database
Organism: Bos taurus

Interactions in context:
- the compound binds to and affects the folding of CALM3 protein (PMID 9144798)

Compound: deacetoxyvinzolidine (MeSH C107832)
